Reaction class: C4a-C8y:*-O7x:C2b+O4a-C8x+O6a; O1a-O7x:*-C8y:C2c-C8y
KEGG reaction class RC00259 (atom-type changes at the reaction centre, the different atoms and the matched atoms)

[Substrate-product pairs]
  4-(L-Alanin-3-yl)-2-hydroxy-cis,cis-muconate 6-semialdehyde / Stizolobate

[Reactions]
  Stizolobate + NADH + H+ <=> 4-(L-Alanin-3-yl)-2-hydroxy-cis,cis-muconate 6-semialdehyde + NAD+ (R04598)
  Stizolobate + NADPH + H+ <=> 4-(L-Alanin-3-yl)-2-hydroxy-cis,cis-muconate 6-semialdehyde + NADP+ (R04599)

[Pathways]
  Tyrosine metabolism (rn00350)
